GDC-0152
Canis lupus familiaris, Comparative Toxicogenomics Database, MeSH C579046

GDC-0152 results in increased expression of protein:
- CCL2, CRP, IFNG, IL6, TNF (PMID 22956632)
